Tricarboxylic acid cycle in Trichomonas vaginalis

Class: Carbohydrate metabolism

Sub-pathway: succinate from succinyl-CoA (ligase route)
Step 1 of 1: Succinate--CoA ligase [ADP-forming] subunit alpha-1, mitochondrial, gene ALPHA-SCS1, UniProt P53399, EC 6.2.1.5
  succinate + ATP + CoA = succinyl-CoA + ADP + phosphate [RHEA:17661]
  Location: Hydrogenosome lumen
  Function: Succinyl-CoA synthetase functions in the citric acid cycle (TCA), coupling the hydrolysis of succinyl-CoA to the synthesis of ATP and thus represents the only step of substrate-level phosphorylation in the TCA. The alpha subunit of the enzyme binds the substrates coenzyme A and phosphate, while succinate binding and nucleotide specificity is provided by the beta subunit.
  Evidence for the pathway: by sequence model
Step 1 of 1: Succinate--CoA ligase [ADP-forming] subunit alpha-2, mitochondrial, gene ALPHA-SCS2, UniProt P53400, EC 6.2.1.5
  succinate + ATP + CoA = succinyl-CoA + ADP + phosphate [RHEA:17661]
  Location: Hydrogenosome lumen
  Function: Succinyl-CoA synthetase functions in the citric acid cycle (TCA), coupling the hydrolysis of succinyl-CoA to the synthesis of ATP and thus represents the only step of substrate-level phosphorylation in the TCA. The alpha subunit of the enzyme binds the substrates coenzyme A and phosphate, while succinate binding and nucleotide specificity is provided by the beta subunit.
  Evidence for the pathway: by sequence model
Step 1 of 1: Succinate--CoA ligase [ADP-forming] subunit alpha-3, mitochondrial, gene ALPHA-SCS3, UniProt P53401, EC 6.2.1.5
  GTP + succinate + CoA = succinyl-CoA + GDP + phosphate [RHEA:22120]
  succinate + ATP + CoA = succinyl-CoA + ADP + phosphate [RHEA:17661]
  Location: Hydrogenosome lumen
  Function: Succinyl-CoA synthetase functions in the citric acid cycle (TCA), coupling the hydrolysis of succinyl-CoA to the synthesis of ATP and thus represents the only step of substrate-level phosphorylation in the TCA. The alpha subunit of the enzyme binds the substrates coenzyme A and phosphate, while succinate binding and nucleotide specificity is provided by the beta subunit.
  Evidence for the pathway: by sequence model
Step 1 of 1: Succinate--CoA ligase [ADP-forming] subunit beta, hydrogenosomal, UniProt Q03184, EC 6.2.1.5
  succinate + ATP + CoA = succinyl-CoA + ADP + phosphate [RHEA:17661]
  Cofactors: Mg(2+)
  Location: Hydrogenosome
  Evidence for the pathway: by sequence model
